# BAK1 oligomer
Organism: Mus musculus
Complex Portal accession: CPX-2033
Also called: BAK1 homo-oligomer; Activated BAK
Assembly: Homooligomer

Form membrane associated oligomers which create pore-like structures in the mittochondrial outer membrane, in response to cytotoxic signals, resulting in membrane damage and release of apoptotic mediators such as cytochrome C.

Properties: The core of the BAK homodimer, known as “BH3-in-groove homodimer (BGH),” is formed by symmetric association of two identical polypeptides consisting of helices alpha2-alpha5. The BGHs oligomerize via the alpha3-alpha5 interface with interface binding apparently mediated primarily by lipids, resulting in flexibility between oligomeric components.

Gene Ontology: mitochondrial outer membrane (GO:0005741); BAK complex (GO:0097145); positive regulation of release of cytochrome c from mitochondria (GO:0090200); positive regulation of mitochondrial outer membrane permeabilization involved in apoptotic signaling pathway (GO:1901030)

Components:
1. Bak1 (Bcl-2 homologous antagonist/killer, UniProt O08734), 8 copies

Evidence: physical interaction evidence used in manual assertion (ECO:0000353); wwpdb:5ktg
References: PMID 14634621, PMID 27488021